Text mining of the figure suggests these Homo sapiens genes: MAPK3, MAP2K1, PSD4, MAPK1, MCL1, MAP2K2, FGFR1

Caption: Diagram depicting the proposed mechanism of action of sorafenib in mesothelioma TICs. Sorafenib treatment causes the inhibition of MEK and ERK1/2 phosphorylation and the downregulation of Mcl-1 expression, leading to cell cycle arrest and activation of the apoptotic program. Sorafenib antitumor effects are mainly ascribed to a direct inhibition of FGFR1 activity rather than downstream effectors, such as Raf/Ras/MEK/ERK pathway. Thus TIC cultures autocrinally activating FGFR1 via the release of high amount of bFGF are likely to be more sensitive to the drug. bFGF basic fibroblast growth factor, FGFR FGF receptor, TIC tumor-initiating cell
Paper: The inhibition of FGF receptor 1 activity mediates sorafenib antiproliferative effects in human malignant pleural mesothelioma tumor-initiating cells. Alessandra Pattarozzi, et al. Stem Cell Res Ther. 2017;8:119. PMC5445511, F9
Pathway figure: Diagram depicting the proposed mechanism of action of sorafenib in mesothelioma TICs
